galr2a (ZFIN:ZDB-GENE-130603-37)
GO-CAM causal activity model. Organism: Danio rerio.

Annotated activities:
- galr2a has galanin receptor activity [direct assay: PMID 24517231]